MNXR131185: 4alpha-methylsterol monooxygenase

Reaction: 3beta-Hydroxy-5alpha-cholest-7-ene-4alpha-carbaldehyde (MNXM166276) + NADP(+) (MNXM5) + H2O (WATER) = 4alpha-Hydroxymethyl-5alpha-cholest-7-en-3beta-ol (MNXM166482) + O2 (MNXM735438) + NADPH (MNXM738702)
Not balanced or not checked.
Compounds:
- 3beta-Hydroxy-5alpha-cholest-7-ene-4alpha-carbaldehyde (MNXM166276; sabiorkM:27511)
- NADP(+) (MNXM5; chebi:58349), C21H25N7O17P3, charge -3, SMILES NC(=O)C1=CC=C[N+]([C@@H]2O[C@H](COP(=O)([O-])OP(=O)([O-])OC[C@H]3O[C@@H](N4C=NC5=C4N=CN=C5N)[C@H](OP(=O)([O-])[O-])[C@@H]3O)[C@@H](O)[C@H]2O)=C1
- H2O (WATER; mnx:WATER), H2O, charge 0, SMILES [H]O[H]
- 4alpha-Hydroxymethyl-5alpha-cholest-7-en-3beta-ol (MNXM166482; sabiorkM:27512)
- O2 (MNXM735438; chebi:15379), O2, charge 0, SMILES O=O
- NADPH (MNXM738702; chebi:57783), C21H26N7O17P3, charge -4, SMILES NC(=O)C1=CN([C@@H]2O[C@H](COP(=O)([O-])OP(=O)([O-])OC[C@H]3O[C@@H](N4C=NC5=C4N=CN=C5N)[C@H](OP(=O)([O-])[O-])[C@@H]3O)[C@@H](O)[C@H]2O)C=CC1
EC numbers: 1.14.18.9 (4alpha-methylsterol monooxygenase)

The same reaction in each source database:
- SABIO-RK 12245: H+ + NADPH + O2 + 4alpha-Hydroxymethyl-5alpha-cholest-7-en-3beta-ol = H2O + NADP+ + 3beta-Hydroxy-5alpha-cholest-7-ene-4alpha-carbaldehyde
